Gene cluster studied by experiment.
Organism: Bacteroides fragilis
Genome: NC_006347.1, 5170599-5181386
Loci: BF4504-BF4512
Evidence: sequence homology analysis, microscopy
PMID: 20829291

Genes in order:

BF_RS21505, 1-1446 (+)
BF_RS21515, 2647-3657 (+): CAZyme, GT0 + GT94
BF_RS21520, 3657-4856 (+): CAZyme, GT4
BF_RS21525, 4925-5572 (+)
BF_RS21530 (wecB), 5624-6754 (-)
BF_RS21535 (wecC), 6809-8011 (-)
BF_RS21540, 8113-9378 (+): CAZyme, GT4
BF_RS21545, 9371-10144 (+): CAZyme, GT2_Glycos_transf_2 + GT2
BF_RS21550, 10078-10144 (-)

This is O-glycan biosynthesis locus of Bacteroides fragilis (PUL0525).